Activation of the anticipatory unfolded protein response by estrogen receptor A (ERA)
A New Role for Estrogen Receptor α in Cell Proliferation and Cancer: Activating the Anticipatory Unfolded Protein Response. Mara Livezey, et al. Front Endocrinol (Lausanne). 2018;9:325. PMC6013567, Figure 2

Activation of the anticipatory unfolded protein response by estrogen receptor α (ERα). E2-ERα and constitutively active ERα mutants activate a mild and protective anticipatory unfolded protein response (UPR) and the non-competitive biomodulator BHPI binds ERα and induces hyperactivation of this pathway leading to cell death. ERα indirectly activates phospholipase C γ (PLCγ), resulting in cleavage of PIP2 to DAG (diacylglycerol) and IP3 (inositol triphosphate). E2-ERα and constitutively active ERα mutants cause moderate IP3 production, whereas BHPI causes significantly more production of IP3. The IP3 then binds to IP3 receptors (IP3Rs) in the endoplasmic reticulum (EnR) membrane, causing efflux of calcium from the lumen of the EnR into the cell body. E2-ERα and constitutively active ERα mutants cause moderate and transient release of calcium, resulting in weak and transient activation of all three arms of the UPR. Weak UPR activation results in very mild and transient inhibition of protein synthesis, production of molecular chaperones, and is critical for subsequent cell proliferation. BHPI-ERα induced hyperactivation of the UPR causes robust and sustained release of calcium from the EnR. This leads to robust PERK activation and rapid, sustained, and near-quantitative inhibition of protein synthesis. Although BHPI causes upregulation of chaperone mRNA, no protein is made, and the UPR-activating signal is never resolved. In an effort to re-establish cellular calcium homeostasis, ATP-dependent SERCA pumps in the EnR actively transport calcium back into the lumen of the EnR but since IP3Rs remain open, an ATP-depleting futile cycle ensues. Decreased cellular ATP and increased AMP activate AMPK, which along with calcium, activates Ca2+/calmodulin-dependent kinase, eukaryotic elongation factor 2 kinase (CAMKIII/eEF2K). eEF2K then phosphorylates eEF2, causing inhibition of protein synthesis at elongation. Ultimately, BHPI-ERα induced hyperactivation of the anticipatory UPR causes death of ERα positive endometrial and breast cancer cells.

Possible Homo sapiens genes, matched automatically to the figure's text: EEF2, EIF2A, EEF2K
